Organism: Homo sapiens
Category: Metabolite Pathway / Drug Action

Summary:
Mechlorethamine, also known as Mustine or Valchlor, is an alkylating agent used as an antineoplastic drug. This molecule was formerly used as a war gas. This drug is indicated for the palliative treatment of Hodgkin's disease, lymphosarcoma, mycosis fungoides, polycythemia vera, bronchogenic carcinoma, and chronic myelocytic. All the alkylating agents work by three different mechanisms to achieve the result: disruption of the cancerous cell's DNA in a cell cycle-nonspecific manner, thus causing apoptosis. The first mechanism of action of mechlorethamine is the fragmentation of DNA by the attachment of alkyl groups to DNA bases. It is because repair enzymes attempt to replace those baes. This prevents DNA synthesis and RNA transcription. Secondly, the drug also creates cross-links between atoms in the DNA, resulting in DNA damage and the impossibility to separate each strand for the transcription. The third mechanism is the induction of mispairing of the nucleotides, thus leading to mutations. This drug is administered as a topical gel or as an intravenous or intracavitary solution.

Compounds and other labels in the diagram:
7-Methyladenine ; Adenine; Apoptosis; Guanine; Mechlorethamine

References:
PMID 29126136, PMID 17139284, PMID 15781216, PMID 22020797

Pathway: Mechlorethamine Action Pathway (New) (SMP0126589)